Reaction: H+ + NADPH + Erythrose <-> NADP+ + Erythritol (SABIO-RK)

Arabidopsis thaliana: With NAD(+) or NADP(+) as acceptor (EC 1.1.1), AKR4C9 (Q0PGJ6). Source: Characterization of two novel aldo-keto reductases from Arabidopsis: expression patterns, broad substrate specificity, and an open active-site structure suggest a role in toxicant metabolism following stress (PMID 19616008).
  NADPH + Erythrose + H+ => Erythritol + NADP+; rate law Michaelis-Menten; recombinant; pH 7, 25 °C; Km(Erythrose) 2.8e-06 ± 5e-07 M, concentration(NADPH) 0.00015 M, kcat 3.667 ± 0.45 s^-1, kcat/Km(Erythrose) 1317 M^-1 s^-1